Automatic matches of the figure's words to Homo sapiens gene names (unchecked): CCR4, IL1R2, CCR6, MAF, RORA, FOXP3, PPARG, NFATC2, GFI1, ID2, STAT6, NFATC2IP, REL, SOCS1, CHD7, IL12RB2, NR4A1, IRF1, TGIF1, JAK1, PTGDR2, NR4A3
Automatic matches of the figure's words to Mus musculus gene names (unchecked): Ccr4, Il1r2, Ccr6, Maf, Rora, Foxp3, Pparg, Nfatc2, Gfi1, Id2, Stat6, Nfatc2ip, Rel, Socs1, Chd7, Il12rb2, Nr4a1, Irf1, Tgif1, Jak1, Ptgdr2, Fasl, Nr4a3, 106821731, tch

Caption: mPDM608 treatment shifts CD4+ T-cell populations into an anti-inflammatory phenotype. Gene expression values from CD4+ T cells treated with 10 mg/kg mPDM608 were normalized to PBS treatment. qRT-PCR data show gene expression changes following mPDM608 treatment compared to PBS controls (n = 4). Fold changes and p values for differentially regulated gene expression were determined using Qiagen RT2 Profiler PCR Array Data Analysis software, version 3.5. Significant differences in fold change were determined in which p < 0.05. (a) Table of fold regulation and p values for genes significantly upregulated or downregulated ≥ 2-fold following treatment with mPDM608. Genes upregulated ≥ 2- to 5-fold are shown in pink and > 5-fold are in red. Genes downregulated ≥ 2- to 5-fold are shown in light green and > 5 are labeled dark green. (b) Depiction of the direct and indirect network pathways generated using genes from panel (a). The depicted pathway is a merged product of 2 connected networks: hematological system development and function and inflammatory response and cell-to-cell signaling. The resulting gene network was analyzed and prepared using Qiagen’s IPA software. Green coloration indicates downregulated genes. Pink or red coloration indicates upregulated genes. Nodes lacking color indicate genes identified by IPA that were not measured but are involved in the signaling pathways. Gray arrows indicate direct relationships between 2 connecting genes
Paper: Neuroprotective Activities of Long-Acting Granulocyte–Macrophage Colony-Stimulating Factor (mPDM608) in 1-Methyl-4-Phenyl-1,2,3,6-Tetrahydropyridine-Intoxicated Mice. Katherine E. Olson, et al. Neurotherapeutics. 2020 Oct;17(4):1861-1877. PMC7851309, F8
Pathway figure: Neuroprotective Activities of Long-Acting Granulocyte–Macrophage Colony-Stimulating Factor (mPDM608) in 1-Methyl-4-Phenyl-1,2,3,6-Tetrahydropyridine-Intoxicated Mice
